Carbocisteine Drug Metabolism Action Pathway (PW145555)

Organism: Homo sapiens
Category: Drug Action

Compounds and other labels in the diagram:
Carbo